Lipoprotein biosynthesis (N-acyl transfer) in Mycolicibacterium smegmatis (strain ATCC 700084 / mc(2)155) (Mycobacterium smegmatis)

Class: Protein modification

Member: Apolipoprotein N-acyltransferase, gene lnt (MSMEG_3860), UniProt A0QZ13, EC 2.3.1.269
  N-terminal S-1,2-diacyl-sn-glyceryl-L-cysteinyl-[lipoprotein] + a glycerophospholipid = N-acyl-S-1,2-diacyl-sn-glyceryl-L-cysteinyl-[lipoprotein] + a 2-acyl-sn-glycero-3-phospholipid + H(+) [RHEA:48228]
  Location: Cell membrane; Multi-pass membrane protein
  Function: Catalyzes the phospholipid dependent N-acylation of the N-terminal cysteine of apolipoprotein, the last step in lipoprotein maturation. Can transfer a number of fatty acids (C16 and C19, palmitic and probably tuberculostearic acids respectively are shown) (PubMed:19661058). Enhances the polyprenol monophosphomannose (PPM) synthase activity of Ppm1 (AC A0QZ12) without itself having PPM synthase catalytic activity (PubMed:12427759).
  Evidence for the pathway: by sequence model
